Bmpr1a (MGI:MGI:1338938)
Organism: Mus musculus
Type: Gene Ontology causal activity model

Annotated activities:
- Bmpr1a acts causally upstream of or within dorsal/ventral axis specification (occurs in hindlimb bud ectoderm) [mutant phenotype: PMID 12923052]
- Bmpr1a acts causally upstream of or within heart development (results in development of primitive ventricle) [mutant phenotype: PMID 16556916]
- Bmpr1a acts causally upstream of or within embryonic morphogenesis [mutant phenotype: PMID 15716346]
- Bmpr1a acts causally upstream of or within odontogenesis of dentin-containing tooth [mutant phenotype: PMID 15716346]
- Bmpr1a acts causally upstream of or within paraxial mesoderm structural organization [mutant phenotype: PMID 16943278]
- Bmpr1a acts causally upstream of or within stem cell population maintenance (acts on population of epiblast cell) [mutant phenotype: PMID 17699604]
- Bmpr1a acts causally upstream of or within mesoderm formation (results in formation of anatomical entity embryo mesoderm) [mutant phenotype: PMID 17699604]
- Bmpr1a acts causally upstream of or within heart formation [mutant phenotype: PMID 16943278]
- Bmpr1a acts causally upstream of or within paraxial mesoderm development [mutant phenotype: PMID 16943278]
- Bmpr1a acts causally upstream of or within regulation of cellular senescence [genetic interaction: PMID 22729085]
- Bmpr1a acts causally upstream of or within heart morphogenesis [mutant phenotype: PMID 17359964]
- Bmpr1a acts causally upstream of or within dorsal/ventral pattern formation (occurs in retina) [genetic interaction: PMID 15673568]
- Bmpr1a acts causally upstream of or within BMP signaling pathway (occurs in extraembryonic visceral endoderm) [mutant phenotype: PMID 17699604]
- Bmpr1a acts causally upstream of or within cartilage development (results in development of articular cartilage) [mutant phenotype: PMID 15492776]
- Bmpr1a acts causally upstream of or within negative regulation of neurogenesis [mutant phenotype: PMID 17699604]
- Bmpr1a acts causally upstream of or within endoderm development (results in development of definitive endoderm) [mutant phenotype: PMID 15136140]
- Bmpr1a acts causally upstream of or within positive regulation of mesenchymal cell proliferation (occurs in palatal shelf mesenchyme) [mutant phenotype: PMID 15716346]
- Bmpr1a acts causally upstream of or within hindlimb morphogenesis [mutant phenotype: PMID 16556916]
- Bmpr1a acts causally upstream of or within Mullerian duct regression (occurs in paramesonephric duct) [mutant phenotype: PMID 12368913]
- Bmpr1a acts causally upstream of or within embryonic organ development [mutant phenotype: PMID 17359964]
- Bmpr1a acts causally upstream of or within positive regulation of transcription by RNA polymerase II [direct assay: PMID 19416967]
- Bmpr1a acts causally upstream of or within roof of mouth development (results in development of palatal shelf) [mutant phenotype: PMID 15716346]
- Bmpr1a acts causally upstream of or within somitogenesis [mutant phenotype: PMID 16943278]
- Bmpr1a acts causally upstream of or within neural plate mediolateral regionalization (occurs in head somite) [mutant phenotype: PMID 16943278]
- Bmpr1a acts causally upstream of or within lateral mesoderm development [mutant phenotype: PMID 16943278]
- Bmpr1a acts causally upstream of or within regulation of lateral mesodermal cell fate specification [genetic interaction: PMID 16943278]
- Bmpr1a acts causally upstream of or within heart development (results in development of outflow tract) [mutant phenotype: PMID 16556916]
- Bmpr1a acts causally upstream of or within ectoderm development (results in development of surface ectoderm) [mutant phenotype: PMID 15136139]
- Bmpr1a acts causally upstream of or within positive regulation of mesenchymal cell proliferation (occurs in maxillary process mesenchyme) [mutant phenotype: PMID 15716346]
- Bmpr1a acts causally upstream of or within pattern specification process (occurs in palatal shelf) [mutant phenotype: PMID 15716346]
- Bmpr1a acts causally upstream of or within pituitary gland development [mutant phenotype: PMID 17359964]
- Bmpr1a acts causally upstream of or within BMP signaling pathway (occurs in embryo) [mutant phenotype: PMID 17699604]
- Bmpr1a acts causally upstream of or within positive regulation of mesenchymal cell proliferation (occurs in 1st branchial arch maxillary component mesenchyme) [mutant phenotype: PMID 15716346]
- Bmpr1a acts causally upstream of or within cell differentiation (occurs in future spinal cord; results in acquisition of features of interneuron) [genetic interaction: PMID 15469980]
- Bmpr1a acts causally upstream of or within anterior/posterior pattern specification (occurs in neural ectoderm) [mutant phenotype: PMID 15136140]
- Bmpr1a acts causally upstream of or within BMP signaling pathway [mutant phenotype: PMID 16049014]
- Bmpr1a acts causally upstream of or within nervous system development [mutant phenotype: PMID 17359964]
- Bmpr1a acts causally upstream of or within developmental growth [mutant phenotype: PMID 17359964]
- Bmpr1a acts causally upstream of or within neural crest cell development [mutant phenotype: PMID 19793887]
- Bmpr1a acts causally upstream of or within positive regulation of epithelial cell proliferation (occurs in lung) [mutant phenotype: PMID 16414041]
- Bmpr1a acts causally upstream of or within mesendoderm development (results in development of notochordal plate) [mutant phenotype: PMID 15136140]
- Bmpr1a acts causally upstream of or within embryonic digit morphogenesis [genetic interaction: PMID 20043884]
- Bmpr1a acts causally upstream of or within neural plate pattern specification [mutant phenotype: PMID 16943278]
- Bmpr1a acts causally upstream of or within endocardial cushion formation [mutant phenotype: PMID 16314491]
- Bmpr1a acts causally upstream of or within lung development (results in development of lung) [mutant phenotype: PMID 16414041]
- Bmpr1a acts causally upstream of or within in utero embryonic development [mutant phenotype: PMID 17359964]
- Bmpr1a has protein binding; input Rasl11b [physical interaction: PMID 15239668]